Candidate Homo sapiens genes, from OCR of the figure and alias matching: SIRT1, TRIM66, SIRT7, HDAC3, BRCA1

Caption: Schematic of a site-specific acetylation in the DNA damage response (DDR). (A) Histone acetylation sites involved in the DDR are shown. (B) DNA damage-induced histone ubiquitination triggered the activation of NHEJ (53BP1) and HR (BRCA1) pathway.
Paper: Histone post-translational modification and the DNA damage response. Haoyun Song, et al. Genes Dis. 2023 Jul;10(4):1429-1444. PMC10310986, F5
Pathway figure: Histone post-translational modification and the DNA damage response
